Histidine metabolism in Rothia mucilaginosa ATCC 25296
Subsystem of iRM23NL: Genome-scale metabolic model of Rothia mucilaginosa DSM20746 (BioModels MODEL2310240001), a genome-scale metabolic model of Rothia mucilaginosa ATCC 25296. It holds 8 reactions and 4 genes.

1. ATP phosphoribosyltransferase, EC 2.4.2.17
   ATP + 5-Phospho-alpha-D-ribose 1-diphosphate ⇌ Diphosphate + 1-(5-Phosphoribosyl)-ATP  (cytosol)

2. Phosphoribosyl-ATP pyrophosphatase, EC 3.6.1.31
   H2O + 1-(5-Phosphoribosyl)-ATP → H+ + Diphosphate + 1-(5-Phosphoribosyl)-AMP  (cytosol)

3. Phosphoribosyl AMP cyclohydrolase, EC 3.5.4.19
   H2O + 1-(5-Phosphoribosyl)-AMP → 1-(5-Phosphoribosyl)-5-[(5-phosphoribosylamino)methylideneamino]imidazole-4-carboxamide  (cytosol)

4. 1-(5-phosphoribosyl)-5-[(5-phosphoribosylamino)methylideneamino)imidazole-4-carboxamide isomerase, EC 5.3.1.16
   1-(5-Phosphoribosyl)-5-[(5-phosphoribosylamino)methylideneamino]imidazole-4-carboxamide → 5-[(5-phospho-1-deoxyribulos-1-ylamino)methylideneamino]-1-(5-phosphoribosyl)imidazole-4-carboxamide  (cytosol)
   Genes: ROTMU0001_RS02110

5. Imidazole-glycerol-3-phosphate synthase, EC 2.4.2.-, 4.1.3.-
   L-Glutamine + 5-[(5-phospho-1-deoxyribulos-1-ylamino)methylideneamino]-1-(5-phosphoribosyl)imidazole-4-carboxamide → 5-Amino-1-(5-Phospho-D-ribosyl)imidazole-4-carboxamide + D-erythro-1-(Imidazol-4-yl)glycerol 3-phosphate + L-Glutamate + H+  (cytosol)
   Genes: WP_044142247.1

6. Imidazoleglycerol phosphate dehydratase, EC 4.2.1.19
   D-erythro-1-(Imidazol-4-yl)glycerol 3-phosphate → H2O + 3-(Imidazol-4-yl)-2-oxopropyl phosphate  (cytosol)

7. Histidinol phosphate transaminase, EC 2.6.1.9
   L-Glutamate + 3-(Imidazol-4-yl)-2-oxopropyl phosphate ⇌ 2-Oxoglutarate + L-Histidinol phosphate  (cytosol)
   Genes: ROTMU0001_RS00675

8. Histidinol-phosphatase, EC 3.1.3.15
   H2O + L-Histidinol phosphate → L-Histidinol + Phosphate  (cytosol)
   Genes: ROTMU0001_RS05635

Genes: ROTMU0001_RS05635, ROTMU0001_RS00675, WP_044142247.1, ROTMU0001_RS02110